Organism: Homo sapiens

Receptors in cell-cell communication lists:
CCR3 (C-C chemokine receptor type 3): listed by CellCall (via LIANA), CellChatDB (via LIANA), CellChatDB v2, CellPhoneDB (via LIANA), CellPhoneDB v5, CellTalkDB, Cellinker (via LIANA), ConnectomeDB2025, Guide to Pharmacology (via LIANA), ICELLNET (via LIANA), ICELLNET v2, Kirouac 2010 (via LIANA), LIANA consensus, LRdb, NicheNet v1, NicheNet v2, OmniPath ligrecextra, Pavlicev 2017, Qiao 2014, Ramilowski 2015, connectomeDB2020, iTALK; CCL signalling; secreted signaling; KEGG: hsa04060; Signaling by Chemokines; ligand-receptor; Chemokine: CC; secreted ligand; literature supported; stimulation; cytokine; PMID 24218476, 22633458, 10699158, 10488147, 15207250, 16339911, 16102831
CCR2 (C-C chemokine receptor type 2): listed by CellCall (via LIANA), CellPhoneDB (via LIANA), CellPhoneDB v5, CellTalkDB, Cellinker (via LIANA), ConnectomeDB2025, Guide to Pharmacology (via LIANA), ICELLNET (via LIANA), ICELLNET v2, LIANA consensus, LRdb, NicheNet v1, NicheNet v2, OmniPath ligrecextra, Pavlicev 2017, Ramilowski 2015, connectomeDB2020, iTALK; Signaling by Chemokines; ligand-receptor; Chemokine: CC; secreted ligand; literature supported; inhibition; cytokine; PMID 24218476, 22633458, 15207250, 12689946
CCR1 (C-C chemokine receptor type 1): listed by CellCall (via LIANA), CellPhoneDB (via LIANA), CellPhoneDB v5, CellTalkDB, Cellinker (via LIANA), ConnectomeDB2025, ICELLNET (via LIANA), ICELLNET v2, LIANA consensus, LRdb, NicheNet v1, NicheNet v2, OmniPath ligrecextra, Qiao 2014, Ramilowski 2015, connectomeDB2020, iTALK; Signaling by Chemokines; ligand-receptor; Chemokine: CC; secreted ligand; literature supported; predicted; stimulation; cytokine; PMID 24218476, 22633458, 15039444
CX3CR1 (CX3C chemokine receptor 1): listed by CellCall (via LIANA), Cellinker (via LIANA), ConnectomeDB2025, ICELLNET (via LIANA), ICELLNET v2, LIANA consensus, NicheNet v1, NicheNet v2, OmniPath ligrecextra, iTALK; Chemokine: CC; predicted; stimulation; cytokine; PMID 22633458, 20974991, 36790376, 29637711
CCR5 (C-C chemokine receptor type 5): listed by CellCall (via LIANA), Cellinker (via LIANA), ConnectomeDB2025, ICELLNET (via LIANA), ICELLNET v2, LIANA consensus, NicheNet v1, NicheNet v2; Chemokine: CC; predicted; PMID 22633458, 15039444
ACKR2 (Atypical chemokine receptor 2): listed by CellChatDB (via LIANA), CellChatDB v2, Cellinker (via LIANA), LIANA consensus, NicheNet v2; CCL signalling; secreted signaling; PMID 26740381

Ligand: CCL26
Protein name: C-C motif chemokine 26